Penicillin-binding protein 1A (mrcA, b3396, UniProt P02918); also called PBP-1a, PBP1a, Penicillin-insensitive transglycosylase, Peptidoglycan TGase, Penicillin-sensitive transpeptidase, DD-transpeptidase

Organism: Escherichia coli K-12 MG1655
EC: 2.4.99.28, 3.4.16.4
Location: Cell inner membrane; Single-pass type II membrane protein
General function: Involved in catalytic activity
Specific function: Cell wall formation. Synthesis of cross-linked peptidoglycan from the lipid intermediates. The enzyme has a penicillin-insensitive transglycosylase N-terminal domain (formation of linear glycan strands) and a penicillin-sensitive transpeptidase C-terminal domain (cross-linking of the peptide subunits)

Reactions:
2 lipid II(A) => Undecaprenyl diphosphate + Hydrogen ion + a peptidoglycan dimer (meso-diaminopimelate containing)
a peptidoglycan dimer (meso-diaminopimelate containing) => D-Alanine + a peptidoglycan with D,D cross-links (meso-diaminopimelate containing)
Undecaprenyl-diphospho-N-acetylmuramoyl-(N-acetylglucosamine)-L-alanyl-D-glutamyl-meso-2,6-diaminopimeloyl-D-alanyl-D-alanine + two linked disacharide pentapeptide murein units (uncrosslinked, middle of chain) => Hydrogen ion + Undecaprenyl diphosphate + three linked disacharide pentapeptide murein units (uncrosslinked, middle of chain)
two linked disacharide pentapeptide murein units (uncrosslinked, middle of chain) => D-Alanine + two disacharide linked murein units, pentapeptide crosslinked tetrapeptide (A2pm->D-ala) (middle of chain)
three linked disacharide pentapeptide murein units (uncrosslinked, middle of chain) => 2 D-Alanine + three disacharide linked murein units (pentapeptide crosslinked tetrapeptide (A2pm->D-ala) tetrapeptide corsslinked tetrapeptide (A2pm->D-ala)) (middle of chain)
two linked disacharide pentapeptide murein units (uncrosslinked, middle of chain) => D-Alanyl-D-alanine + two disacharide linked murein units, pentapeptide corsslinked tripeptide (A2pm->A2pm) (middle of chain)

Metabolites:
D-Alanine; D-Alanyl-D-alanine; Hydrogen ion; lipid II(A); Undecaprenyl diphosphate; Undecaprenyl-diphospho-N-acetylmuramoyl-(N-acetylglucosamine)-L-alanyl-D-glutaminyl-meso-2,6-diaminopimeloyl-D-alanyl-D-alanine; Undecaprenyl-diphospho-N-acetylmuramoyl-(N-acetylglucosamine)-L-alanyl-D-glutamyl-meso-2,6-diaminopimeloyl-D-alanyl-D-alanine

Gene Ontology:
Component: cell part; cell wall; external encapsulating structure; peptidoglycan-based cell wall
Function: binding; catalytic activity; drug binding; hydrolase activity; penicillin binding; peptidase activity; transferase activity; transferase activity, transferring glycosyl groups; transferase activity, transferring pentosyl groups
Process: aminoglycan metabolic process; carbohydrate metabolic process; cell wall biogenesis; cell wall organization or biogenesis; cellular cell wall organization or biogenesis; cellular component organization or biogenesis; glycosaminoglycan metabolic process; metabolic process; peptidoglycan biosynthetic process; peptidoglycan metabolic process; peptidoglycan-based cell wall biogenesis; polysaccharide metabolic process; primary metabolic process; response to antibiotic; response to chemical stimulus; response to stimulus

References:
PMID 9278503, PMID 3882429, PMID 9841666, PMID 16738553, PMID 7006606, PMID 3920658